PDCB1, plasmodesmata callose-binding protein 1 (Arabidopsis thaliana)

Lipid-related gene in the LIPID MAPS Proteome Database (LMP010915). Gene ID 836234. UniProt Q9FNQ2.

Synonyms: MAF19.13; MAF19_13; PDCB1; plasmodesmata callose-binding protein 1
GO function: (1->3)-beta-D-glucan binding (IDA); polysaccharide binding (IDA)
GO process: callose deposition in cell wall (IMP)
GO component: anchored component of membrane (TAS); anchored component of plasma membrane (IDA); plant-type cell wall (IDA); plasma membrane (IDA); plasmodesma (IDA)
Domains: X8 domain